Organism: Chlorobium limicola (strain DSM 245 / NBRC 103803 / 6330)

Member: 3-deoxy-manno-octulosonate cytidylyltransferase, gene kdsB (Clim_2038), UniProt B3EG58, EC 2.7.7.38
  3-deoxy-alpha-D-manno-oct-2-ulosonate + CTP = CMP-3-deoxy-beta-D-manno-octulosonate + diphosphate [RHEA:23448]
  Location: Cytoplasm
  Evidence for the pathway: by sequence model

Pathway: lipopolysaccharide biosynthesis (bacterial outer membrane biogenesis) in Chlorobium limicola (strain DSM 245 / NBRC 103803 / 6330).
